Reaction: an alpha-Kdo-(2->6)-lipid IVA + ATP = a 4-O-phospho-alpha-Kdo-(2->6)-lipid IVA + H(+) + ADP
Mass and charge balanced.

The same reaction in each source database:
- Rhea: an alpha-Kdo-(2->6)-lipid IVA + ATP = a 4-O-phospho-alpha-Kdo-(2->6)-lipid IVA + ADP + H(+)

Names: 3-deoxy-D-manno-octulosonic acid kinase
EC numbers: 2.7.1.166 (3-deoxy-D-manno-octulosonic acid kinase)
Source identifiers: Rhea 74271
MetaNetX MNXR202070
